MRPS10 (Homo sapiens): relations recorded in Comparative Toxicogenomics Database
This database curates links between chemicals and genes. Its gene-to-gene pairs are inferred by rule, often only because both genes are linked to the same chemical, so the cited papers may not show a direct effect.

MRPS10 has its expression controlled by TP53 [PMID 19946333].
MRPS10 has its state changed by AQP7 [PMID 11972053, 32406909]; AQP9 [PMID 11972053, 19341753, 32406909]; AS3MT [PMID 28537708, 32406909]; CTSL [PMID 23968587, 32406909]; GSTO1 [PMID 16930657, 32406909]; PNP [PMID 12928150, 19248796, 32406909]; SLCO1B1 [PMID 16479312, 32406909].
MRPS10 is affected by 4,4'-sulfonyldiphenol [PMID 34186270]; N(alpha)-methyl-L-tryptophan [PMID 31054353]; all-trans-retinoic acid [PMID 23724009, 33167477]; arsenite(3-) [PMID 32406909]; atrazine [PMID 22378314]; benzo[a]pyrene diol epoxide I [PMID 20018196]; bisphenol A [PMID 25047013, 28505145, 31601247, 33243503]; cannabidiol [PMID 27714895]; cyclosporin A [PMID 25562108]; cylindrospermopsin [PMID 24921660]; dicrotophos [PMID 28302478]; lead(0) [PMID 28903495]; lipopolysaccharide [PMID 31059760]; paracetamol [PMID 25704631, 31059760, 33387578]; ribonucleotide; valproic acid [PMID 25979313].
MRPS10 is in a complex with G3BP1.